sass6 (ZFIN:ZDB-GENE-040426-2784)
GO-CAM causal activity model. Organism: Danio rerio.

Annotated activities:
- sass6 acts causally upstream of or within nuclear division [PMID 17950723]
- sass6 acts causally upstream of or within centrosome duplication [PMID 17950723]
- sass6 acts causally upstream of or within spermatogenesis [PMID 17950723]
- sass6 acts causally upstream of or within mitotic spindle organization [PMID 17950723]
- sass6 acts causally upstream of or within embryonic cleavage [PMID 17950723]
Other statements:
- sass6 (located in centrosome) [PMID 17950723]